A KEGG ortholog group

[Pathways]
* Type I polyketide structures (map01052)

The ortholog described above: stigmatellin polyketide synthase StiB
KEGG ortholog K16406
Symbol: stiB
